PIGS
Type: protein
Organism: Homo sapiens
Identifier: Q96S52
Protein name: GPI-anchor transamidase component PIGS

Targets:
- PIGS up-regulates the activity of GPAA1 by binding. PMID 11483512
- PIGS up-regulates the activity of PIGK by binding. PMID 11483512